Organism: Homo sapiens
Source: OmniPath curated transcription factor targets

Targets, with the resources that list them (3):
- BCL2 (BCL2 apoptosis regulator): CollecTRI, TRRUST; PMID 11912153, 9989812
- CCN3 (cellular communication network factor 3): CollecTRI, TRRUST; PMID 11502835
- PLXNA1 (plexin A1): TRRUST; PMID 11502835

Transcription factor: PAWR (pro-apoptotic WT1 regulator)
